# CD8a/b(entry)
Organism: Homo sapiens
Source: CellTypist, cell subtype

Members (11):
CCR9, CD1E, CD44, CTAG2, FTL, ITM2A, RPL10, RPS27, SATB1, TMSB10, TOX2